Organism: Homo sapiens
Source: UniProt location, location

Members (3):
1. DMXL2, NPY, VPS13A

Category: Neuronal dense core vesicle